alpha-1,6-mannosyl-glycoprotein 6-beta-N-acetylglucosaminyltransferase
Rhea reaction RHEA:16921

Enzyme classification: EC 2.4.1.155, alpha-1,6-mannosyl-glycoprotein 6-beta-N-acetylglucosaminyltransferase
Equation: N(4)-{beta-D-GlcNAc-(1->2)-[beta-D-GlcNAc-(1->4)]-alpha-D-Man-(1->3)-[beta-D-GlcNAc-(1->2)-alpha-D-Man-(1->6)]-beta-D-Man-(1->4)-beta-D-GlcNAc-(1->4)-beta-D-GlcNAc}-L-asparaginyl-[protein] + UDP-N-acetyl-alpha-D-glucosamine = N(4)-{beta-D-GlcNAc-(1->2)-[beta-D-GlcNAc-(1->4)]-alpha-D-Man-(1->3)-[beta-D-GlcNAc-(1->2)-[beta-D-GlcNAc-(1->6)]-alpha-D-Man-(1->6)]-beta-D-Man-(1->4)-beta-D-GlcNAc-(1->4)-beta-D-GlcNAc}-L-asparaginyl-[protein] + UDP + H(+)
Left side:
- N(4)-{beta-D-GlcNAc-(1->2)-[beta-D-GlcNAc-(1->4)]-alpha-D-Man-(1->3)-[beta-D-GlcNAc-(1->2)-alpha-D-Man-(1->6)]-beta-D-Man-(1->4)-beta-D-GlcNAc-(1->4)-beta-D-GlcNAc}-L-asparaginyl-[protein]: GENERIC:14374; reactive part N(4)-{beta-D-GlcNAc-(1->2)-[beta-D-GlcNAc-(1->4)]-alpha-D-Man-(1->3)-[beta-D-GlcNAc-(1->2)-alpha-D-Man-(1->6)]-beta-D-Man-(1->4)-beta-D-GlcNAc-(1->4)-beta-D-GlcNAc}-L-Asn residue (CHEBI:139507)
- UDP-N-acetyl-alpha-D-glucosamine [UDP-N-acetyl-α-D-glucosamine(2−)]: CHEBI:57705; formula C17H25N3O17P2, charge -2; SMILES CC(=O)N[C@H]1[C@@H](OP(=O)([O-])OP(=O)([O-])OC[C@H]2O[C@@H](n3ccc(=O)[nH]c3=O)[C@H](O)[C@@H]2O)O[C@H](CO)[C@@H](O)[C@@H]1O
Right side:
- N(4)-{beta-D-GlcNAc-(1->2)-[beta-D-GlcNAc-(1->4)]-alpha-D-Man-(1->3)-[beta-D-GlcNAc-(1->2)-[beta-D-GlcNAc-(1->6)]-alpha-D-Man-(1->6)]-beta-D-Man-(1->4)-beta-D-GlcNAc-(1->4)-beta-D-GlcNAc}-L-asparaginyl-[protein]: GENERIC:14377; reactive part N(4)-{beta-D-GlcNAc-(1->2)-[beta-D-GlcNAc-(1->4)]-alpha-D-Man-(1->3)-[beta-D-GlcNAc-(1->2)-[beta-D-GlcNAc-(1->6)]-alpha-D-Man-(1->6)]-beta-D-Man-(1->4)-beta-D-GlcNAc-(1->4)-beta-D-GlcNAc}-L-Asn residue (CHEBI:139510)
- UDP [UDP(3−)]: CHEBI:58223; formula C9H11N2O12P2, charge -3; SMILES O=c1ccn([C@@H]2O[C@H](COP(=O)([O-])OP(=O)([O-])[O-])[C@@H](O)[C@H]2O)c(=O)[nH]1
- H(+) [hydron]: CHEBI:15378; formula H, charge 1; SMILES [H+]
Reaction SMILES (left to right): *N[C@@H](CC(=O)N[C@@H]1O[C@H](CO)[C@@H](O[C@@H]2O[C@H](CO)[C@@H](O[C@@H]3O[C@H](CO[C@H]4O[C@H](CO)[C@@H](O)[C@H](O)[C@@H]4O[C@@H]4O[C@H](CO)[C@@H](O)[C@H](O)[C@H]4NC(C)=O)[C@@H](O)[C@H](O[C@H]4O[C@H](CO)[C@@H](O[C@@H]5O[C@H](CO)[C@@H](O)[C@H](O)[C@H]5NC(C)=O)[C@H](O)[C@@H]4O[C@@H]4O[C@H](CO)[C@@H](O)[C@H](O)[C@H]4NC(C)=O)[C@@H]3O)[C@H](O)[C@H]2NC(C)=O)[C@H](O)[C@H]1NC(C)=O)C(*)=O.CC(=O)N[C@H]1[C@@H](OP(=O)([O-])OP(=O)([O-])OC[C@H]2O[C@@H](N3C=CC(=O)NC3=O)[C@H](O)[C@@H]2O)O[C@H](CO)[C@@H](O)[C@@H]1O>>*N[C@@H](CC(=O)N[C@@H]1O[C@H](CO)[C@@H](O[C@@H]2O[C@H](CO)[C@@H](O[C@@H]3O[C@H](CO[C@H]4O[C@H](CO[C@]5([H])O[C@H](CO)[C@@H](O)[C@H](O)[C@H]5NC(C)=O)[C@@H](O)[C@H](O)[C@@H]4O[C@@H]4O[C@H](CO)[C@@H](O)[C@H](O)[C@H]4NC(C)=O)[C@@H](O)[C@H](O[C@H]4O[C@H](CO)[C@@H](O[C@@H]5O[C@H](CO)[C@@H](O)[C@H](O)[C@H]5NC(C)=O)[C@H](O)[C@@H]4O[C@@H]4O[C@H](CO)[C@@H](O)[C@H](O)[C@H]4NC(C)=O)[C@@H]3O)[C@H](O)[C@H]2NC(C)=O)[C@H](O)[C@H]1NC(C)=O)C(*)=O.O=C1C=CN([C@@H]2O[C@H](COP(=O)([O-])OP(=O)([O-])[O-])[C@@H](O)[C@H]2O)C(=O)N1.[H+]
Status: approved, chemically balanced.
Gene Ontology function: GO:0030144 alpha-1,6-mannosylglycoprotein 6-beta-N-acetylglucosaminyltransferase activity
Cross-references: MetaCyc 2.4.1.155-RXN; KEGG R05991

Enzymes curated in Swiss-Prot (7 proteins, 5 organisms):
- Cricetulus griseus (Chinese hamster) (Cricetulus barabensis griseus): MGAT5, Alpha-1,6-mannosylglycoprotein 6-beta-N-acetylglucosaminyltransferase A (P97259; experimental; PMID:8910328)
- Homo sapiens (Human): MGAT5, Alpha-1,6-mannosylglycoprotein 6-beta-N-acetylglucosaminyltransferase A (Q09328; experimental; PMID:10395745, PMID:17142794, PMID:30140003); MGAT5B, Alpha-1,6-mannosylglycoprotein 6-beta-N-acetylglucosaminyltransferase B (Q3V5L5; experimental; PMID:12941944, PMID:14623122, PMID:19846580)
- Mus musculus (Mouse): Mgat5b, Alpha-1,6-mannosylglycoprotein 6-beta-N-acetylglucosaminyltransferase B (Q765H6; by similarity); Mgat5, Alpha-1,6-mannosylglycoprotein 6-beta-N-acetylglucosaminyltransferase A (Q8R4G6; experimental; PMID:10700233, PMID:12122020)
- Rattus norvegicus (Rat): Mgat5, Alpha-1,6-mannosylglycoprotein 6-beta-N-acetylglucosaminyltransferase A (Q08834; experimental; PMID:7615638, PMID:8340368)
- Caenorhabditis elegans: gly-2, Alpha-1,6-mannosylglycoprotein 6-beta-N-acetylglucosaminyltransferase (Q9NDH7)

Literature: PMID:6216250, PMID:1531335, PMID:8428922, PMID:14623122, PMID:2834054, PMID:11872751, PMID:8393437, PMID:12941944
